Organism: Mus musculus

Receptors in cell-cell communication lists:
- Plaur (Urokinase plasminogen activator surface receptor): listed by CellTalkDB, ConnectomeDB2025; PMID 19667118

Ligand: Srpx2
Protein name: Sushi repeat-containing protein SRPX2